Inflammatory signaling pathways involved in microglial regulation by APOEE4
The APOE–Microglia Axis in Alzheimer’s Disease: Functional Divergence and Therapeutic Perspectives—A Narrative Review. Aiwei Liu, et al. Brain Sci. 2025 Jul;15(7). PMC12293602, F2

Inflammatory signaling pathways involved in microglial regulation by APOEε4. In microglia, LPS binding to TLR4 activates NF-κB and p38 MAPK signaling pathways, driving pro-inflammatory cytokine release (TNF-α, IL-1β, IL-6) and NLRP3 inflammasome-dependent IL-1β secretion—processes significantly exacerbated by APOEε4. Additionally, APOE4 disrupts mitochondrial autophagy, leading to ROS accumulation, which amplifies inflammatory signaling through NF-κB positive feedback, while mitochondrial damage releases DAMPs that further activate inflammasomes. Furthermore, the APOE4 proteolytic fragment nAPOE41–151 directly binds the TNF-α-promoter to enhance its expression, and APOE4-LilrB3 interaction promotes microglial activation and pro-inflammatory polarization. Notably, APOEε4 also enhances HIF-1α activity, inducing glycolytic reprogramming that sustains microglial inflammatory responses

Automatic matches of the figure's words to Homo sapiens gene names (unchecked): LILRB3, TLR4, NLRP3
